oxidized GTP and dGTP detoxification

Organism: Arabidopsis thaliana
Source: AraCyc 15.0

Identifier: PWY-6502
Synonyms: 8-oxo-(d)GTP detoxification; oxidized guanosine triphosphate and deoxyguanosine triphosphate detoxification; 8-oxo-7,8-dihydro-guanosine-triphosphate and 8-oxo-7,8-dihydro-deoxyguanosine-triphosphate
Pathway class: Metabolic Clusters; Detoxification
Evidence: experimental
References: PMID 15878881, 15611104, 17804481, 7819228, 1332067, 9311918, 15475388

Summary:
General background

Maintenance of genomic and transcriptomic integrity is a vital goal of all organisms. Cells are often subjected to reactive oxygen species (ROS), such as hydroxyl radical, that can arise from due to oxidative stress, ionizing radiation, and certain aspects of normal cellular metabolism. These ROS can modify nucletide bases and cause problems during DNA replication and RNA transcription. This damage can occur on free nucleotides or in the context of DNA or RNA macromolecules. Organisms have evolved several strategies for trying to combat the damage that can be caused by oxidative stress, including this pathway that is involved in eliminating a source of potentially mutagenic nucleotides before they can be used for DNA replication or mRNA transcription.

Oxidation of the free GTP and dGTP can occur spontaneously in cells when a hydroxyl radical attacks the C8 position of the purine base guanine [PMID 16863995]. If the 8-oxo-7,8-dihydro-2'-dGTP is incorporated into DNA, it can mispair with a C or an A and lead to G:C ->T:A or A:T -> C:G transversions respectively, although the A:T to C:G transversion seems to be more common in vivo ([PMID 1309939]). Similarly, an 8-oxo-7,8-dihydro-2'-GTP can be incorrectly incorporated opposite an adenosine residue during RNA transcription [PMID 17804481]. To prevent these errors, a Nudix hydrolase acts to remove a pyrophophate group from the oxidized nucelotides, thus, rendering them incompetent for incorporation into DNA or RNA. It is important to note that there is evidence from humans that 8-oxo-7,8-dihydro-2'-dGMP cannot be re-phosphorylated by the guanylate kinase enzyme [PMID 7819228]. 

Oxidized (d)GTP appears to be a potentially major source of genetic lesions. Both mutant E.coli and eukaryotes show marked increases in DNA and RNA errors when this pathway is blocked. And the errors caused by the failure of this pathway may be linked to cancer and other DNA-damage related diseases [PMID 1309939, 17804481]. 

About this pathway

The ROS-induced steps shown in this pathway occur spontaneously. The subsequent de-toxification of the damaged free nucleotides is carried out by the members of the Nudix family of hydrolases. MutT from E.coli was the first characterized protein shown to have this protective pyrophosphatase activity [PMID 9311918]. Homologs of this protein have been functionally characterized in species as distantly related as humans [PMID 1332067], the yeast S. cerevisiae [PMID 15475388], and Arabidopsis plants [PMID 15878881, 17804481] suggesting that this is a widely conserved pathway for preventing genomic and transcriptomic errors in the presence of ROS.

In humans, 8-oxo-dGMP is further degraded to 8-oxo-deoxyguanosine which can exit through the cell membrane, and end up in the urine where it is used as a diagnostic measurement of oxidative stress [PMID 7819228]. It is unclear what downstream steps are used to remove or recycle 8-oxo-GMP or 8-oxo-dGMP in other organisms.

Steps:
1. GTP + 2 hydroxyl radical => 8-oxo-GTP + H2O (RXN-11409; spontaneous)
2. 8-oxo-GTP + H2O => H+ + 8-oxo-GMP + diphosphate (EC 3.6.1; RXN-11397)
   enzyme: 8-oxo-7,8-dihydro-guanosine-triphosphate pyrophosphohydrolase, encoded by AT1G68760.1; Km 8-oxo-GTP 28.1 µM; evidence: experimental, PMID 17804481. Note: This enzyme has a kcat / Km of 1.9 x 10^4 s^-1 M^-1 [PMID 17804481].
3. dGTP + 2 hydroxyl radical => 8-oxo-dGTP + H2O (RXN-11410; spontaneous)
4. 8-oxo-dGTP + H2O => H+ + 8-oxo-dGMP + diphosphate (EC 3.6.1.55; RXN-11396)
   enzyme: 8-oxo-7,8-dihydro-deoxyguanosine-triphosphate pyrophosphohydrolase, encoded by AT1G68760.1; Km 8-oxo-dGTP 6.8 µM; evidence: experimental, PMID 15878881, 15611104. Note: The specific activity of NUDX1 with 8-oxo-dGTP is 0.94 +/- 0.04 µmol min^-1 mg -1. It has a Vmax of 0.8 +/- 0.1 µmol / min / mg and a kcat / Km of 3.7 x 10^4 s^-1 M^-1 [PMID 15878881].  Mg2+ is an essential cation required for NUDX1 activity in vitro [PMID 15878881].

Genes (1): NUDX1
